EC 1.2.2.B2: quinoprotein formaldehyde dehydrogenase (cytochrome cL) (BRENDA)

Protein in Methylosinus sp.: studied in [Grosse 1998a]
Substrates and products in Methylosinus sp.: acetaldehyde + 2,6-dichlorophenolindophenol -> acetate + reduced 2,6-dichlorophenolindophenol (with phenazine methosulfate) [Grosse 1998a]; formaldehyde + 2,6-dichlorophenolindophenol -> formate + reduced 2,6-dichlorophenolindophenol (with phenazine methosulfate) [Grosse 1998a]; broad substrate specificity, MDH from Methylosinus sp. strain WI 14 oxidises only primary alcohols up to octanol and several aldehydes [Grosse 1998a]; propionaldehyde + 2,6-dichlorophenolindophenol -> propionate + reduced 2,6-dichlorophenolindophenol (with phenazine methosulfate) [Grosse 1998a]
Cofactors in Methylosinus sp.: pyrroloquinoline quinone (prosthetic group, 1.3 molecules per enzyme molecule) [Grosse 1998a]
Activators (+) in Methylosinus sp.: methylamine (can replace NH4+) [Grosse 1998a]; NH4+ (absolute requirement, NH4+ can be replaced by methylamine but not by di- or triamines) [Grosse 1998a]
Inhibitors (-) in Methylosinus sp.: Cu2+ (38% inhibition at 0.1 mM) [Grosse 1998a]; Fe2+ (complete inhibition at 1 mM) [Grosse 1998a]; no or poor inhibition by Ca2+, Co2+, Li+, Mg2+, Mn2+, and KCN, EDTA, and DTE [Grosse 1998a]; phenazine methosulfate (39% inhibition at 3 mM) [Grosse 1998a]
Specific activity in Methylosinus sp.: 6.12 µmol/min/mg (purified enzyme) [Grosse 1998a]
Localisation in Methylosinus sp.: soluble [Grosse 1998a]
Subunits in Methylosinus sp.: dimer (2 * 70000, SDS-PAGE) [Grosse 1998a]
Molecular weight in Methylosinus sp.: 70000 Da (2 * 70000, SDS-PAGE) [Grosse 1998a]; 140000 Da (gel filtration) [Grosse 1998a]
pH optimum in Methylosinus sp.: 9 [Grosse 1998a]
pH range in Methylosinus sp.: 7-10 [Grosse 1998a]
Temperature optimum in Methylosinus sp.: 57 °C [Grosse 1998a]
Temperature range in Methylosinus sp.: 25-60 °C [Grosse 1998a]
Thermal stability in Methylosinus sp.: 60 °C (30 min, purified enzyme, loss of 25% activity) [Grosse 1998a]
Storage in Methylosinus sp.: -18°C, purified native enzyme, 0.05 M sodium phosphate buffer, pH 7.5, loss of 10% of activity after 1 month [Grosse 1998a]; 4°C, purified native enzyme, 0.05 M sodium phosphate buffer, pH 7.5, loss of 30% of activity after 24 h [Grosse 1998a]
Purification in Methylosinus sp.: native enzyme 9fold to homogeneity by anion exchange chromatography, ammonium sulfate fractionation, and hydrophobic interaction chromatography, followed by ultrafiltration and gel filtration [Grosse 1998a]

Protein in Methylocystis sp.: studied in [Grosse 1998b]
Substrates and products in Methylocystis sp.: acetaldehyde + oxidized 2,6-dichlorophenolindophenol -> acetate + reduced 2,6-dichlorophenolindophenol [Grosse 1998b]; formaldehyde + oxidized 2,6-dichlorophenolindophenol -> formate + reduced 2,6-dichlorophenolindophenol [Grosse 1998b]; the enzyme from Methylosinus sp. WI 14 oxidizes only primary alcohols up to octanol and several aldehydes [Grosse 1998b]; propionaldehyde + oxidized 2,6-dichlorophenolindophenol -> propionate + reduced 2,6-dichlorophenolindophenol [Grosse 1998b]
Cofactors in Methylocystis sp.: pyrroloquinoline quinone (0.65 mole per subunit) [Grosse 1998b]
Specific activity in Methylocystis sp.: 6.12 µmol/min/mg [Grosse 1998b]
Subunits in Methylocystis sp.: homodimer (2 * 70000, SDS-PAGE) [Grosse 1998b]
Molecular weight in Methylocystis sp.: 70000 Da (2 * 70000, SDS-PAGE) [Grosse 1998b]; 140000 Da (gel filtration) [Grosse 1998b]
Storage in Methylocystis sp.: -18°C, solutions of the purified enzyme stored in 0.05 M sodium phosphate buffer, pH 7.5, show about 10% loss of activity during 24 h [Grosse 1998b]; 4°C, solutions of the purified enzyme stored in 0.05 M sodium phosphate buffer, pH 7.5, show about 30% loss of activity during 24 h [Grosse 1998b]

Protein in Methylophilus methylotrophus: P38539, moxI (P38540) (P38539 (large subunit, alpha) and P38540 (small subunit, beta)) [Ghosh 1981]
Substrates and products in Methylophilus methylotrophus: formaldehyde + oxidized 2,6-dichlorophenolindophenol -> formate + reduced 2,6-dichlorophenolindophenol [Ghosh 1981]; acetaldehyde is oxidized very slowly [Ghosh 1981]
KM in Methylophilus methylotrophus: 1.01 mM for formaldehyde [Ghosh 1981]
Localisation in Methylophilus methylotrophus: membrane (the enzyme is loosely bound to the intracellular membrane) [Ghosh 1981]
Subunits in Methylophilus methylotrophus: dimer (2 * 62000, SDS-PAGE) [Ghosh 1981]
Molecular weight in Methylophilus methylotrophus: 62000 Da (2 * 62000, SDS-PAGE) [Ghosh 1981]; 115000 Da (gel filtration) [Ghosh 1981]

Protein in Methylomonas sp. J: studied in [Ohta 1981]
Substrates and products in Methylomonas sp. J: formaldehyde + 2,6-dichlorophenolindophenol -> formate + reduced 2,6-dichlorophenolindophenol [Ohta 1981]
Cofactors in Methylomonas sp. J: pyrroloquinoline quinone [Ohta 1981]
KM in Methylomonas sp. J: 2.3 mM for formaldehyde (pH 8.0) [Ohta 1981]
Subunits in Methylomonas sp. J: dimer (2 * 60000, SDS-PAGE) [Ohta 1981]
Molecular weight in Methylomonas sp. J: 60000 Da (2 * 60000, SDS-PAGE) [Ohta 1981]; 135000 Da (gel filtration) [Ohta 1981]
pI in Methylomonas sp. J: 9.3 [Ohta 1981]

Protein in Methylosinus sp. WI 14: studied in [Grosse 1998a]
Substrates and products in Methylosinus sp. WI 14: acetaldehyde + 2,6-dichlorophenolindophenol -> acetate + reduced 2,6-dichlorophenolindophenol (with phenazine methosulfate) [Grosse 1998a]; formaldehyde + 2,6-dichlorophenolindophenol -> formate + reduced 2,6-dichlorophenolindophenol (with phenazine methosulfate) [Grosse 1998a]; broad substrate specificity, MDH from Methylosinus sp. strain WI 14 oxidises only primary alcohols up to octanol and several aldehydes [Grosse 1998a]; propionaldehyde + 2,6-dichlorophenolindophenol -> propionate + reduced 2,6-dichlorophenolindophenol (with phenazine methosulfate) [Grosse 1998a]

Protein in Methylocystis sp. WI14: studied in [Grosse 1998b]
Substrates and products in Methylocystis sp. WI14: acetaldehyde + oxidized 2,6-dichlorophenolindophenol -> acetate + reduced 2,6-dichlorophenolindophenol [Grosse 1998b]; formaldehyde + oxidized 2,6-dichlorophenolindophenol -> formate + reduced 2,6-dichlorophenolindophenol [Grosse 1998b]; the enzyme from Methylosinus sp. WI 14 oxidizes only primary alcohols up to octanol and several aldehydes [Grosse 1998b]; propionaldehyde + oxidized 2,6-dichlorophenolindophenol -> propionate + reduced 2,6-dichlorophenolindophenol [Grosse 1998b]

References:
[Ghosh 1981] Ghosh, R.; Quayle, J.R. Purification and properties of the methanol dehydrogenase from Methylophilus methylotrophus (1981), Biochem. J., 199, 245-250.
[Ohta 1981] Ohta, S.; Fujita, T.; Tobari, J. Methanol dehydrogenase of Methylomonas J: purification, crystallization, and some properties (1981), J. Biochem., 90, 205-213.
[Grosse 1998a] Grosse, S.; Voigt, C.; Wendlandt, K.D.; Kleber, H.P. Purification and properties of methanol dehydrogenase from Methylosinus sp. WI 14 (1998), J. Basic Microbiol., 38, 189-196.
[Grosse 1998b] Grosse, S.; Voigt, C.; Wendlandt, K.D.; Kleber, H.P. Purification and properties of methanol dehydrogenase from Methylosinus sp. WI 14 (1998), J. Basic Microbiol., 8, 189-196.